Peroxiredoxin-6 (gene PRDX6, UniProt P30041, HMDBP00281, locus 1q25.1); also called 1-Cys PRX, 1-Cys peroxiredoxin, 24 kDa protein, Acidic calcium-independent phospholipase A2, Antioxidant protein 2, Liver 2D page spot 40, NSGPx, Non-selenium glutathione peroxidase, Red blood cells page spot 12, aiPLA2

Organism: Homo sapiens
Type: enzyme
EC: 1.11.1.27, 3.1.1.4, 2.3.1.23
Location: Cytoplasm; Lysosome; Cytoplasmic vesicle
General function: Involved in antioxidant activity
Specific function: Involved in redox regulation of the cell. Can reduce H(2)O(2) and short chain organic, fatty acid, and phospholipid hydroperoxides. May play a role in the regulation of phospholipid turnover as well as in protection against oxidative injury.
Domains: 1-cysPrx_C (PF10417), AhpC-TSA (PF00578)

Reactions
R'-SH+ROOH = R'-S-S-R'+Water + ROH (experimental data)
reaction R00602 (experimental data)
reaction R00698 (experimental data)
Coniferyl alcohol = Guaiacyl lignin (experimental data; R02596)
Sinapyl alcohol = Syringyl lignin (experimental data; R03919)
4-Coumaryl alcohol = p-Hydroxyphenyl lignin (experimental data; R04007)
5-Hydroxyconiferyl alcohol = 5-Hydroxy-guaiacyl lignin (experimental data; R07443)

Associated metabolites
Hypothiocyanite; Isopropyl alcohol (PMID 10592235); Water; Glutathione; Hydrogen peroxide; Oxidized glutathione; Methanol; Formaldehyde; L-Phenylalanine; Oxygen; 2-Phenylacetamide; Carbon dioxide; Coniferyl alcohol; Sinapyl alcohol; 4-Coumaryl alcohol; 5-Hydroxyconiferyl alcohol; Lysophosphatidylcholine

Pathways
Phenylalanine metabolism (map00360)

Gene Ontology
Biological process: response to oxidative stress; hydrogen peroxide catabolic process; phospholipid catabolic process
Cellular component: cytosol; lysosome; cytoplasmic membrane-bounded vesicle
Function: catalytic activity; oxidoreductase activity; antioxidant activity; oxidoreductase activity, acting on paired donors, with incorporation or reduction of molecular oxygen; peroxiredoxin activity
Molecular function: glutathione peroxidase activity; phospholipase A2 activity; peroxiredoxin activity; antioxidant activity
Process: cellular process; cellular homeostasis; cell redox homeostasis

References
PMID 14702039, PMID 15489334, PMID 15592455, PMID 16710414, PMID 1286669, PMID 19608861, PMID 18669648, PMID 12665801, PMID 8999971, PMID 9050990, PMID 7788527, PMID 8313871, PMID 9497358, PMID 10893423, PMID 12059788, PMID 16186110, PMID 9587003